YIPF6 (Yip1 domain family, member 6)
Signalling relations curated in SPIKE. Organism: Homo sapiens.

- Interacts with: YIPF2 (Y2H) [PMID 17145710]